Text mining of the figure suggests these Homo sapiens genes: EPHB4, TP53, TP63, TP73, CDKN1A, TCEAL1, NSG1, H3P16, CCND1

Caption: The outline of our hypothesis regarding the signal pathway of the anti-cancer effect of osimertinib via EphB4. Osimertinib may be involved in the suppression of cell proliferation via the EphB4 and p53-p21-Cyclin D1 pathway independent of the EGFR pathway in NSCLC cells.
Paper: EphB4 as a Novel Target for the EGFR-Independent Suppressive Effects of Osimertinib on Cell Cycle Progression in Non-Small Cell Lung Cancer. Ren Nanamiya, et al. Int J Mol Sci. 2021 Aug;22(16):8522. PMC8395224, F6
Pathway figure: EphB4 as a Novel Target for the EGFR-Independent Suppressive Effects of Osimertinib on Cell Cycle Progression in Non-Small Cell Lung Cancer
